A KEGG ortholog group

[Pathways]
* MAPK signaling pathway (map04010)
* PI3K-Akt signaling pathway (map04151)

[Functional classification]
* KEGG Orthology (KO) > Brite Hierarchies > Protein families: signaling and cellular processes > Cytokines and neuropeptides
* Cytokines and neuropeptides > Cytokines > Growth factors (RTK binding)

This ortholog is persephin.
KEGG ortholog K25416
Symbol: PSPN

[Genes in model organisms]
* Homo sapiens (human): PSPN
* Mus musculus (house mouse): Pspn
* Rattus norvegicus (rat): Pspn
* Danio rerio (zebrafish): LOC141380288

[Cross-references]
* GO: 0030116

[References]
* Milbrandt J et al. Persephin, a novel neurotrophic factor related to GDNF and neurturin. Neuron 20:245-53 (1998) PMID:9491986
